Complex: DOCK8-MYD88-PTK2B complex
Species: Homo sapiens
Database: CORUM
Description: DOCK8 was found to mediate a novel MyD88 signaling pathway, which is essential for TLR9-driven B cell proliferation and immunoglobulin production. DOCK8 becomes more strongly associated with MyD88 and Pyk2 after stimulation with TLR9 ligand CpG. This indicates that ligation of TLR9 by CpG causes recruitment and stabilization of a preexisting MyD88-Pyk2-DOCK8 complex.
Synonyms: DOCK8-MyD88-Pyk2 complex
Functions: pattern recognition receptor signaling pathway; toll-like receptor signaling pathway; MyD88-dependent toll-like receptor signaling pathway; toll-like receptor 9 signaling pathway; innate immune response; positive regulation of B cell activation
Drugs: Lorlatinib impacts focal adhesion signaling and shows polypharmacology in ROS1+ lung cancer by targeting ROS1 and PYK2 (PMID: 37848034).
Cell line: HEK293T cells
Purification: anti tag coimmunoprecipitation
Reference: PMID 22581261

Subunits (3):
- MYD88 (MYD88 innate immune signal transduction adaptor): Myeloid differentiation primary response protein MyD88
- DOCK8 (dedicator of cytokinesis 8): Dedicator of cytokinesis protein 8
- PTK2B (protein tyrosine kinase 2 beta): Protein-tyrosine kinase 2-beta
